EC 1.11.1.7: peroxidase (BRENDA) (part 7 of 10)
Reaction: 2 phenolic donor +

Protein in Nicotiana tabacum: two isozymes named Af and Cn [Kim 1980]; studied in [Hushpulian 2003, Cosio 2009]
Natural substrates and products in Nicotiana tabacum: class III peroxidases are involved in cell wall metabolism, lignification, wound healing, auxin catabolism, removal of H2O2, oxidation of toxic reductants, defence against pathogen or insect attack, as well as symbiosis and normal cell growth, and can generate highly reactive reactive oxygen species [Cosio 2009]
Substrates and products in Nicotiana tabacum: chlorogenic acid + H2O2 -> ? [Kim 1980]; esculetin + H2O2 -> ? [Kim 1980]; ferulic acid + H2O2 -> ? [Kim 1980]; guaiacol + H2O2 -> tetraguaiacol + H2O [Kim 1980]; scopoletin + H2O2 -> ? [Kim 1980]; reduced 2,2'-azino-bis-(3-ethylbenzthiazole-6-sulfonic acid) + H2O2 -> oxidized 2,2'-azino-bis-(3-ethylbenzthiazole-6-sulfonic acid) + H2O (trivial name ABTS, ping-pong mechanism) [Hushpulian 2003]
Cofactors in Nicotiana tabacum: heme [Cosio 2009]
Metals and ions in Nicotiana tabacum: Ca2+ (2.5fold and 1.5fold decrease in the second order rate constant for H2O2 and ABTS, respectively, in the presence of 50 mM Ca2+) [Hushpulian 2003]
KM in Nicotiana tabacum: 4 mM for guaiacol (isozyme Af) [Kim 1980]; 13.3 mM for guaiacol (isozyme Cn) [Kim 1980]
Specific activity in Nicotiana tabacum: 1100 µmol/min/mg (recombinant enzyme) [Hushpulian 2003]
Post-translational modification in Nicotiana tabacum: glycoprotein (peroxidase Af contains 5% carbohydrate) [Kim 1980]; glycoprotein (glycosylation has no effect on the kinetic properties and Ca2+ inhibition) [Hushpulian 2003]
Molecular weight in Nicotiana tabacum: 28000 Da (gel filtration, isoenzyme Cn) [Kim 1980]; 30000 Da (SDS-PAGE, isozyme Cn) [Kim 1980]; 53000 Da (gel filtration, isoenzyme Af) [Kim 1980]; 54000 Da (SDS-PAGE, isozyme Af) [Kim 1980]
pH optimum in Nicotiana tabacum: 6.5 [Kim 1980]
Cloning in Nicotiana tabacum: expression in Escherichia coli [Hushpulian 2003]
Purification in Nicotiana tabacum: recombinant enzyme, 6 M urea, reactivation, ultrafiltration, gel filtration [Hushpulian 2003]
Renaturation in Nicotiana tabacum: refolding of recombinant enzyme after urea denaturation [Hushpulian 2003]
Names used in Nicotiana tabacum: TOP [Hushpulian 2003]; class III plant peroxidase [Cosio 2009]; Prx60 (isoform) [Cosio 2009]

Protein in Chromolaena odorata: studied in [Rani 2006]
Substrates and products in Chromolaena odorata: negligible activity with guaiacol, isoenzyme E5 [Rani 2006]; o-phenylenediamine + H2O2 -> ? (isoenzyme E5) [Rani 2006]; pyrogallol + H2O2 -> purpurogallin + H2O (isoenzyme E5) [Rani 2006]; reduced 2,2'-azino-bis-(3-ethylbenzthiazole-6-sulfonic acid) + H2O2 -> oxidized 2,2'-azino-bis-(3-ethylbenzthiazole-6-sulfonic acid) + H2O (isoenzyme E5) [Rani 2006]
KM in Chromolaena odorata: 0.016 mM for H2O2 (30°C, pH 5.5, cosubstrate: pyrogallol, isoenzyme E5) [Rani 2006]; 0.21 mM for reduced 2,2'-azino-bis-(3-ethylbenzthiazole-6-sulfonic acid) (30°C, pH 5.5, isoenzyme E5) [Rani 2006]; 0.28 mM for H2O2 (30°C, pH 5.5, cosubstrate: o-phenylenediamine, isoenzyme E5) [Rani 2006]; 0.35 mM for H2O2 (30°C, pH 5.5, cosubstrate: reduced 2,2'-azino-bis-(3-ethylbenzthiazole-6-sulfonic acid), isoenzyme E5) [Rani 2006]; 9 mM for o-phenylenediamine (30°C, pH 5.5, isoenzyme E5) [Rani 2006]; 55.4 mM for pyrogallol (30°C, pH 5.5, isoenzyme E5) [Rani 2006]
kcat in Chromolaena odorata: 102.5 s-1 for pyrogallol (30°C, pH 5.5, isoenzyme E5) [Rani 2006]; 744.6 s-1 for o-phenylenediamine (30°C, pH 5.5, isoenzyme E5) [Rani 2006]; 2383 s-1 for reduced 2,2'-azino-bis-(3-ethylbenzthiazole-6-sulfonic acid) (30°C, pH 5.5, isoenzyme E5) [Rani 2006]
Specific activity in Chromolaena odorata: 8987 µmol/min/mg (isoenzyme E5) [Rani 2006]
Source tissue in Chromolaena odorata: leaf [Rani 2006]
Post-translational modification in Chromolaena odorata: glycoprotein (isoenzyme E5 contains 25% w/w carbohydrate) [Rani 2006]
Subunits in Chromolaena odorata: x * 43000, isoenzyme E5, SDS-PAGE [Rani 2006]
Molecular weight in Chromolaena odorata: 43000 Da (x * 43000, isoenzyme E5, SDS-PAGE) [Rani 2006]
pH optimum in Chromolaena odorata: 3.6-3.8 (isoenzyme E5) [Rani 2006]
pI in Chromolaena odorata: 5 (isoenzyme E5, isoelectric focusing) [Rani 2006]
Thermal stability in Chromolaena odorata: 40 °C (half-life: 239.1 h, isoenzyme E5) [Rani 2006]; 50 °C (half-life: 52.2 h, isoenzyme E5) [Rani 2006]; 60 °C (half-life: 15.8 h, isoenzyme E5) [Rani 2006]; 65 °C (half-life: 2.8 h, isoenzyme E5) [Rani 2006]
Stability in Chromolaena odorata: lyophilized peroxidase remains stable and active without any loss of activity for more than 2 years [Rani 2006]
Names used in Chromolaena odorata: peroxidase isoenzyme E5 [Rani 2006]

Protein in Agaricales sp. 'Arthromyces ramosus': commercial probe [Koga 1999]; studied in [Shinmen 1986]; P28313 [Battistuzzi 2006]
Substrates and products in Agaricales sp. 'Arthromyces ramosus': 2,4-dichlorophenol + H2O2 -> ? [Koga 1999, Shinmen 1986]; 4-aminoantipyrine + H2O2 -> ? [Koga 1999, Shinmen 1986]; phenol + H2O2 -> ? [Koga 1999, Shinmen 1986]; 2,4,6-trichlorophenol + H2O2 -> ? [Shinmen 1986]; 2,4-dibromophenol + H2O2 -> ? [Shinmen 1986]; 4-chlorophenol + H2O2 -> ? [Shinmen 1986]; pyrocatechol + H2O2 -> ? [Shinmen 1986]; sodium 4-hydroxybenzoate + H2O2 -> ? [Shinmen 1986]
Cofactors in Agaricales sp. 'Arthromyces ramosus': heme (protoheme IX) [Koga 1999]; heme [Shinmen 1986, Battistuzzi 2006]
Metals and ions in Agaricales sp. 'Arthromyces ramosus': Fe [Koga 1999, Shinmen 1986]; Fe (thermodynamics of Fe3+ to Fe2+ reduction) [Battistuzzi 2006]
Inhibitors (-) in Agaricales sp. 'Arthromyces ramosus': hydroxylamine (85% inhibition at 1 mM) [Koga 1999]; NaCN (100% inhibition at 10 mM) [Koga 1999]
Specific activity in Agaricales sp. 'Arthromyces ramosus': 290 µmol/min/mg (with phenol as the substrate) [Shinmen 1986]
Localisation in Agaricales sp. 'Arthromyces ramosus': extracellular [Shinmen 1986]
Post-translational modification in Agaricales sp. 'Arthromyces ramosus': glycoprotein (5% carbohydrate) [Shinmen 1986]
Molecular weight in Agaricales sp. 'Arthromyces ramosus': 41000 Da (sedimentation equilibrium analysis and SDS-PAGE) [Shinmen 1986]
pH optimum in Agaricales sp. 'Arthromyces ramosus': 6 [Shinmen 1986]
Temperature optimum in Agaricales sp. 'Arthromyces ramosus': 40 °C [Shinmen 1986]
pH stability in Agaricales sp. 'Arthromyces ramosus': 5-9 (stable at 30°C for 16 h) [Shinmen 1986]
Thermal stability in Agaricales sp. 'Arthromyces ramosus': 50 °C (below 50°C at pH 7 for 30 min) [Shinmen 1986]
Crystal structure in Agaricales sp. 'Arthromyces ramosus': from saturated ammonium sulfate solution, at 15-20°C [Shinmen 1986]

Protein in Allium sativum: studied in [Marzouki 2005]
Substrates and products in Allium sativum: guaiacol + H2O2 -> tetraguaiacol + H2O [Marzouki 2005]
Inhibitors (-) in Allium sativum: acetone (25%, 62% inhibition) [Marzouki 2005]; Ca2+ (5mM, 79% inhibition) [Marzouki 2005]; ethanol (25%, 72% inhibition) [Marzouki 2005]; Fe2+ (5mM, 75% inhibition) [Marzouki 2005]; Isopropanol (25%, 78% inhibition) [Marzouki 2005]; Mn2+ (5mM, 55% inhibition) [Marzouki 2005]; Ni2+ (5mM, 57% inhibition) [Marzouki 2005]; Zn2+ (5mM, 53% inhibition) [Marzouki 2005]
KM in Allium sativum: 2 mM for H2O2 (25°C, pH 5.0) [Marzouki 2005]; 9.5 mM for guaiacol (25°C, pH 5.0) [Marzouki 2005]
Source tissue in Allium sativum: bulb [Marzouki 2005]
Subunits in Allium sativum: monomer (1 * 36500, SDS-PAGE) [Marzouki 2005]
Molecular weight in Allium sativum: 36500 Da (1 * 36500, SDS-PAGE) [Marzouki 2005]
pH optimum in Allium sativum: 5 [Marzouki 2005]
Temperature optimum in Allium sativum: 35-40 °C [Marzouki 2005]
pI in Allium sativum: 9 (isoelectric focusing) [Marzouki 2005]
pH stability in Allium sativum: 5-11 (stable) [Marzouki 2005]
Thermal stability in Allium sativum: 25 °C (soluble POX2 isoenzyme retains full activity for at least 6 weeks and loses 50% of its activity after 2 months. The immobilized enzyme retains complete activity after 2 months of storage) [Marzouki 2005]; 50 °C (2 h, stable. 5 h, 50% loss of activity) [Marzouki 2005]; 60 °C (35 min, immobilized form of POX2 retained full activity, soluble enzyme loses 78%) [Marzouki 2005]
Stability in Allium sativum: immobilization of isoenzyme POX2 was achieved by covalent binding of the enzyme to an epoxy-Sepharose matrix. The immobilized enzyme shows great stability toward heat and storage when compared with soluble enzyme [Marzouki 2005]
Purification in Allium sativum: isoenzyme POX2 [Marzouki 2005]
Application in Allium sativum: analysis (use of this enzyme as a biosensor to detect H2O2 in some food components such as milk or its derivatives) [Marzouki 2005]
Names used in Allium sativum: POX2 [Marzouki 2005]

Protein in Solanum lycopersicum: strain tropic [Kokkinakis 1979]; studied in [Bozzo 2004, Cosio 2009]
Natural substrates and products in Solanum lycopersicum: class III peroxidases are involved in cell wall metabolism, lignification, wound healing, auxin catabolism, removal of H2O2, oxidation of toxic reductants, defence against pathogen or insect attack, as well as symbiosis and normal cell growth, and can generate highly reactive reactive oxygen species [Cosio 2009]
Substrates and products in Solanum lycopersicum: p-phenylenediamine hydrochloride + H2O2 -> ? [Kokkinakis 1979]; 5-aminophthalhydrazide + H2O2 -> ? (i.e. luminol, chemiluminescent substrate) [Bozzo 2004]; substrate specificity, overview, the enzyme shows broad substrate specificity and exhibits also acid phosphatase, EC 3.1.3.2 [Bozzo 2004]
Cofactors in Solanum lycopersicum: heme [Cosio 2009]
Metals and ions in Solanum lycopersicum: the peroxidase activity of the enzyme is insensitive to Mg2+, Zn2+, phosphate, and molydan [Bozzo 2004]
Specific activity in Solanum lycopersicum: 10 µmol/min/mg (purified enzyme) [Bozzo 2004]
Localisation in Solanum lycopersicum: intracellular [Bozzo 2004]
Source tissue in Solanum lycopersicum: cell culture (phosphate-starved) [Bozzo 2004]
Post-translational modification in Solanum lycopersicum: glycoprotein [Bozzo 2004]
Subunits in Solanum lycopersicum: dimer (1 * 46000 + 1 * 19000, SDS-PAGE) [Kokkinakis 1979]; dimer (1 * 63000, alpha-subunit, + 1 * 57000, beta-subunit, SDS-PAGE) [Bozzo 2004]; peptide mapping [Bozzo 2004]
Molecular weight in Solanum lycopersicum: 19000 Da (1 * 46000 + 1 * 19000, SDS-PAGE) [Kokkinakis 1979]; 46000 Da (1 * 46000 + 1 * 19000, SDS-PAGE) [Kokkinakis 1979]; 70000 Da (gel filtration) [Kokkinakis 1979]; 57000 Da (1 * 63000, alpha-subunit, + 1 * 57000, beta-subunit, SDS-PAGE) [Bozzo 2004]; 63000 Da (1 * 63000, alpha-subunit, + 1 * 57000, beta-subunit, SDS-PAGE) [Bozzo 2004]; 142000 Da (native PAGE) [Bozzo 2004]
pH optimum in Solanum lycopersicum: 9 [Bozzo 2004]
Purification in Solanum lycopersicum: intracellular enzyme 476fold to homogeneity from phosphate-starved cell culture by PEG 8000 treatment, adsorption chromatography, gel filtration, and concanavalin A affinity chromatography [Bozzo 2004]
Names used in Solanum lycopersicum: class III plant peroxidase [Cosio 2009]; Prx06 (isoform) [Cosio 2009]

Protein in Vigna radiata: studied in [Basha 2017]
Substrates and products in Vigna radiata: benzidine + H2O2 -> ? + H2O (26% of the activity with tetramethylbenzidine) [Basha 2017]; diaminobenzidine + H2O2 -> ? + H2O (16% of the activity with tetramethylbenzidine) [Basha 2017]; o-dianisidine + H2O2 -> ? + H2O (66% of the activity with tetramethylbenzidine) [Basha 2017]; p-phenylenediamine + H2O2 -> ? + H2O (14% of the activity with tetramethylbenzidine) [Basha 2017]; tetramethylbenzidine + H2O2 -> ? + H2O [Basha 2017]
Metals and ions in Vigna radiata: Cu2+ (3fold activation) [Basha 2017]
Inhibitors (-) in Vigna radiata: Al3+ (5 mM, 56% residual activity) [Basha 2017]; Ca2+ (5 mM, 47% residual activity) [Basha 2017]; dithiothreitol (5 mM, complete loss of activity) [Basha 2017]; Hg2+ (5 mM, 17% residual activity) [Basha 2017]; hydrazine (5 mM, 45% residual activity) [Basha 2017]; K+ (5 mM, 41% residual activity) [Basha 2017]; L-cysteine (10 mM, complete loss of activity) [Basha 2017]; Mg2+ (5 mM, 46% residual activity) [Basha 2017]; Na+ (5 mM, 53% residual activity) [Basha 2017]
KM in Vigna radiata: 0.045 mM for H2O2 (pH 5.5, temperature not specified in the publication) [Basha 2017]; 1.28 mM for o-Dianisidine (pH 5.5, temperature not specified in the publication) [Basha 2017]
Specific activity in Vigna radiata: 85.4 µmol/min/mg (pH 5.5, temperature not specified in the publication) [Basha 2017]
Expression in Vigna radiata: up-regulated (peroxidase activity increases by 300fold in 5-day germinated seed) [Basha 2017]
Source tissue in Vigna radiata: root [Basha 2017]
Subunits in Vigna radiata: x * 50000, SDS-PAGE [Basha 2017]
pH optimum in Vigna radiata: 5.5 [Basha 2017]
pH stability in Vigna radiata: 5-9 [Basha 2017]
Purification in Vigna radiata: from root [Basha 2017]

Protein in Brassica napus: studied in [Singh 2002]; five isoenzymes [Agostini 2002]; turnip [Duarte-Vazquez 2003]
Substrates and products in Brassica napus: o-dianisidine + H2O2 -> ? [Agostini 2002]; reduced 2,2'-azino-bis-(3-ethylbenzthiazole-6-sulfonic acid) + H2O2 -> oxidized 2,2'-azino-bis-(3-ethylbenzthiazole-6-sulfonic acid) + H2O [Duarte-Vazquez 2003]
Metals and ions in Brassica napus: Fe (contains 0.28% iron moiety) [Singh 2002]
Inhibitors (-) in Brassica napus: ethylene diamine tetraacetic acid [Singh 2002]; H2O2 (suicide substrate inhibition in absence of reductant) [Agostini 2002]
KM in Brassica napus: 0.025 mM for H2O2 (25°C, pH 6.0, partially deglycosylated enzyme) [Duarte-Vazquez 2003]; 0.055 mM for H2O2 (25°C, pH 6.0, native enzyme) [Duarte-Vazquez 2003]; 0.9 mM for 2,2'-azino-bis-(3-ethylbenzthiazole-6-sulfonic acid) (25°C, pH 6.0, partially deglycosylated enzyme) [Duarte-Vazquez 2003]; 1.1 mM for 2,2'-azino-bis-(3-ethylbenzthiazole-6-sulfonic acid) (25°C, pH 6.0, native enzyme) [Duarte-Vazquez 2003]
Source tissue in Brassica napus: root [Singh 2002, Duarte-Vazquez 2003]; root (hairy-root) [Agostini 2002]
Post-translational modification in Brassica napus: glycoprotein (9.1% carbohydrate content, intact oligosaccacharide chains are required for full peroxidase activity) [Duarte-Vazquez 2003]
Molecular weight in Brassica napus: 37000-39000 Da (MALDI-MS, 2-3 bands) [Singh 2002]; 39300 Da [Agostini 2002]
pH optimum in Brassica napus: 6 (maximum activity in phosphate buffer) [Singh 2002]
Thermal stability in Brassica napus: great thermostability [Agostini 2002]; 65 °C (approx. 50% loss of native and deglycosylated peroxidase activity after 3 min and 1 min, respectively) [Duarte-Vazquez 2003]
Stability in Brassica napus: a 10% and 74% decrease in activity of native and deglycosylated peroxidase, respectively, is observed after 3 h incubation with trypsin [Duarte-Vazquez 2003]
Oxidation stability in Brassica napus: higher resistance to H2O2 than horseradish peroxidase [Agostini 2002]
Purification in Brassica napus: cation exchange, hydrophobic interaction chromatography [Duarte-Vazquez 2003]
Application in Brassica napus: analysis (application as enzyme immunoassays, diagnostic test kits, wastewater treatment and soil remediation) [Agostini 2002]

Protein in Ipomoea batatas: sweet potato [Lindgren 2000]; pod (Q9LEH3) (sweet potato) [Rompel 2007]
Substrates and products in Ipomoea batatas: guaiacol + H2O2 -> tetraguaiacol + H2O [Lindgren 2000]; 2,2'-azino-bis-(3-ethyl-6-benzothiazolinsulfonate) + H2O2 -> ? (100% activity) [Rompel 2007]; guaiacol + H2O2 -> tetraguaiacol + H2O (74% activity compared to 2,2'-azino-bis-(3-ethyl-6-benzothiazolinsulfonate)) [Rompel 2007]; iodide + H2O2 -> ? (15% activity compared to 2,2'-azino-bis-(3-ethyl-6-benzothiazolinsulfonate)) [Rompel 2007]; o-dianisidine + H2O2 -> ? (90% activity compared to 2,2'-azino-bis-(3-ethyl-6-benzothiazolinsulfonate)) [Rompel 2007]
Specific activity in Ipomoea batatas: 5020 µmol/min/mg (with guaiacol) [Lindgren 2000]
Post-translational modification in Ipomoea batatas: glycoprotein (16-17% glycosylated) [Lindgren 2000]
Subunits in Ipomoea batatas: monomer (1 * 42029, MALDI mass spectrometry) [Rompel 2007]
Molecular weight in Ipomoea batatas: 42000 Da (SDS-PAGE) [Rompel 2007]; 42029 Da (1 * 42029, MALDI mass spectrometry) [Rompel 2007]; 42030 Da (MALDI mass spectrometry) [Rompel 2007]
pH optimum in Ipomoea batatas: 5.5 [Rompel 2007]
pH range in Ipomoea batatas: 4-7 [Rompel 2007]
pI in Ipomoea batatas: 4.9 (isoelectric focusing) [Rompel 2007]; 5.07 (theoretical value) [Rompel 2007]
Storage in Ipomoea batatas: 4°C, in 0.1 M phosphate buffer at pH 5.5, several months, without loss of activity [Rompel 2007]
Purification in Ipomoea batatas: MonoQ column chromatography, DEAE-FF Sepharose column chromatography, and concanavalin A column chromatography [Rompel 2007]
Names used in Ipomoea batatas: Prx15 [Rompel 2007]

Protein in Capsicum annuum: red sweet pepper [Serrano-Martinez 2007]; studied in [Cosio 2009]
Natural substrates and products in Capsicum annuum: class III peroxidases are involved in cell wall metabolism, lignification, wound healing, auxin catabolism, removal of H2O2, oxidation of toxic reductants, defence against pathogen or insect attack, as well as symbiosis and normal cell growth, and can generate highly reactive reactive oxygen species [Cosio 2009]
Substrates and products in Capsicum annuum: 2,2-azino-bis-(3-ethylbenz-thiazoline-6-sulfonic acid) + H2O2 -> 2,2-azino-bis-(3-ethylbenz-thiazoline-6-sulfonic acid) radical + H2O [Serrano-Martinez 2007]; 4-methoxy-alpha-naphthol + H2O2 -> ? + H2O [Serrano-Martinez 2007]
Cofactors in Capsicum annuum: heme [Cosio 2009]
Inhibitors (-) in Capsicum annuum: ascorbic acid (strong inhibitor, complete inhibition at 0.06 mM) [Serrano-Martinez 2007]; L-cysteine [Serrano-Martinez 2007]; Metabisulfite [Serrano-Martinez 2007]
KM in Capsicum annuum: 0.495 mM for 2,2-azino-bis-(3-ethylbenz-thiazoline-6-sulfonic acid) (in 50 mM sodium citrate buffer (pH 5.0), at 25°C) [Serrano-Martinez 2007]; 1.32 mM for H2O2 (in 50 mM sodium citrate buffer (pH 5.0), at 25°C) [Serrano-Martinez 2007]
Specific activity in Capsicum annuum: 3.9 µmol/min/mg (unpurified enzyme, using 2,2-azino-bis-(3-ethylbenz-thiazoline-6-sulfonic acid) as a substrate, at 25°C) [Serrano-Martinez 2007]; 8.9 µmol/min/mg (after 2.3fold purification, using 2,2-azino-bis-(3-ethylbenz-thiazoline-6-sulfonic acid) as a substrate, at 25°C) [Serrano-Martinez 2007]
Source tissue in Capsicum annuum: fruit [Serrano-Martinez 2007]
pH optimum in Capsicum annuum: 4.5 [Serrano-Martinez 2007]
Thermal stability in Capsicum annuum: 40 °C (significant inactivation occurrs at temperatures above 40°C) [Serrano-Martinez 2007]
Purification in Capsicum annuum: partial purification, using a combination of phase partitioning with Triton X-114 and ammonium sulfate fractionation between 30 and 80% [Serrano-Martinez 2007]
Names used in Capsicum annuum: POD [Serrano-Martinez 2007]; class III plant peroxidase [Cosio 2009]; Prx02 (isoform) [Cosio 2009]

Protein in Ruegeria pomeroyi DSS-3: katG (Q5LLG6) [Jeoung 2007]
Substrates and products in Ruegeria pomeroyi DSS-3: no peroxidase activity is observed with ascorbate as substrate [Jeoung 2007]; NADH + H2O2 -> NAD+ + H2O [Jeoung 2007]; NADPH + H2O2 -> NADP+ + H2O [Jeoung 2007]; o-dianisidine + H2O2 -> ? + H2O [Jeoung 2007]; pyrogallol + H2O2 -> purpurogallin + H2O [Jeoung 2007]
Inhibitors (-) in Ruegeria pomeroyi DSS-3: peroxidase activity is not inhibited by 3-amino-1,2,4-triazole concentrations up to 20 mM [Jeoung 2007]
Specific activity in Ruegeria pomeroyi DSS-3: specific activity with o-dianisidine is 10fold lower at pH 7.5 and not measurable at higher pH values due to its instability in alkaline solution [Jeoung 2007]
Subunits in Ruegeria pomeroyi DSS-3: hexamer (ring-like arrangement of six monomers, 6 * 7900 (SDS-PAGE), 6 * 8300 calculated) [Jeoung 2007]
Molecular weight in Ruegeria pomeroyi DSS-3: 8300 Da (ring-like arrangement of six monomers, 6 * 7900 (SDS-PAGE), 6 * 8300 calculated) [Jeoung 2007]; 54000 Da (gel filtration) [Jeoung 2007]
pH optimum in Ruegeria pomeroyi DSS-3: 8.7 (at physiological pH values the highest activity is detectable with NADH or NADPH as substrates (3.0 U/mg at pH 8.7)) [Jeoung 2007]; 11.7 (highest peroxidase activity (25.7 U/mg), with pyrogallol as substrate) [Jeoung 2007]
Temperature optimum in Ruegeria pomeroyi DSS-3: 20 °C (maximal activity) [Jeoung 2007]
pH stability in Ruegeria pomeroyi DSS-3: high thermal stability. HTHP is stable under a wide range of pH [Jeoung 2007]
Thermal stability in Ruegeria pomeroyi DSS-3: high thermal stability. HTHP is stable under a wide range of temperatures. Thermal unfolding is measured up to 110°C and in the presence of high concentrations of guanidinium hydrochloride. The melting point of HTHP is estimated to be around 130°C. Catalatic activity is tested after incubation for 10 min at 85°C and 90°C and is found to be reduced by less than 5% under both conditions [Jeoung 2007]
Cloning in Ruegeria pomeroyi DSS-3: expressed in Escherichia coli Rosetta (DE3) [Jeoung 2007]
Purification in Ruegeria pomeroyi DSS-3: purified to homogeneity as holoprotein by affinity chromatography [Jeoung 2007]
Names used in Ruegeria pomeroyi DSS-3: HTHP (peroxidase and catalase activity) [Jeoung 2007]; tyrosine-coordinated heme protein [Jeoung 2007]

Protein in Mycobacterium avium: subspecies Mycobacterium avium paratuberculosis [Pakhomova 2009]
Substrates and products in Mycobacterium avium: 2,2'-azino-bis-(3-ethylbenzthiazole-6-sulfonic acid) + (13S)-hydroperoxylinoleic acid -> ? [Pakhomova 2009]; 2,2'-azino-bis-(3-ethylbenzthiazole-6-sulfonic acid) + (5S)-hydroperoxyarachidonic acid -> ? [Pakhomova 2009]; 2,2'-azino-bis-(3-ethylbenzthiazole-6-sulfonic acid) + (8R)-hydroperoxyarachidonic acid -> ? [Pakhomova 2009]; 2,2'-azino-bis-(3-ethylbenzthiazole-6-sulfonic acid) + (9S)-hydroperoxylinoleic acid -> ? [Pakhomova 2009]; 2,2'-azino-bis-(3-ethylbenzthiazole-6-sulfonic acid) + cumene hydroperoxide -> ? [Pakhomova 2009]; 2,2'-azino-bis-(3-ethylbenzthiazole-6-sulfonic acid) + H2O2 -> ? [Pakhomova 2009]; 2,2'-azino-bis-(3-ethylbenzthiazole-6-sulfonic acid) + tert-butyl hydroperoxide -> ? [Pakhomova 2009]; MAP-2744c exhibits strong peroxidase activity using fatty acid hydroperoxides [Pakhomova 2009]
Cofactors in Mycobacterium avium: heme [Pakhomova 2009]
KM in Mycobacterium avium: 3 mM for cumene hydroperoxide (in 50 mM potassium phosphate buffer, pH 7.0) [Pakhomova 2009]; 22 mM for tert-butyl hydroperoxide (in 50 mM potassium phosphate buffer, pH 7.0) [Pakhomova 2009]; 30 mM for H2O2 (in 50 mM potassium phosphate buffer, pH 7.0) [Pakhomova 2009]
kcat in Mycobacterium avium: 13 s-1 for H2O2 (in 50 mM potassium phosphate buffer, pH 7.0) [Pakhomova 2009]; 320 s-1 for tert-butyl hydroperoxide (in 50 mM potassium phosphate buffer, pH 7.0) [Pakhomova 2009]; 330 s-1 for cumene hydroperoxide (in 50 mM potassium phosphate buffer, pH 7.0) [Pakhomova 2009]
Molecular weight in Mycobacterium avium: 33000 Da (subunit, SDS-PAGE) [Pakhomova 2009]
Crystal structure in Mycobacterium avium: hanging drop vapour diffusion method, using 1.5 M 1,6-hexanediol, 100 mM sodium citrate pH 6.9, 13-15% PEG 20000, and 2.5-6.5% glycerol [Pakhomova 2009]
Purification in Mycobacterium avium: Ni-NTA column chromatography, TALON Co2+ affinity column chromatography, and Superdex 200 gel filtration [Pakhomova 2009]
Names used in Mycobacterium avium: MAP-2744c [Pakhomova 2009]

Protein in Thermothelomyces thermophilus: studied in [Zerva 2015]
Substrates and products in Thermothelomyces thermophilus: 2 guaiacol + H2O2 -> 3,3'-dimethoxy-4,4'-biphenylquinone + H2O [Zerva 2015]; 2,2'-azino-bis(3-ethylbenzthiazole-6-sulfonic acid) + H2O2 -> ? [Zerva 2015]; 2,6-dimethyloxyphenol + H2O2 -> ? + H2O [Zerva 2015]; catechol + H2O2 -> ? + H2O [Zerva 2015]; hydroquinone + H2O2 -> ? + H2O [Zerva 2015]; no substrates: veratryl alcohol, reactive black 5, Mn2+ [Zerva 2015]; pyrogallol + H2O2 -> ? + H2O [Zerva 2015]
Inhibitors (-) in Thermothelomyces thermophilus: H2O2 (enzyme retains more than 80% of its initial activity after 24 h incubation in 5000fold molar excess of H2O2) [Zerva 2015]
Specific activity in Thermothelomyces thermophilus: 0.49 µmol/min/mg (substrate guaiacol, pH 5, 60°C) [Zerva 2015]; 0.55 µmol/min/mg (substrate 2,6-dimethyloxyphenol, pH 5, 60°C) [Zerva 2015]; 0.63 µmol/min/mg (substrate catechol, pH 5, 60°C) [Zerva 2015]; 2.46 µmol/min/mg (substrate pyrogallol, pH 5, 60°C) [Zerva 2015]; 4.13 µmol/min/mg (substrate hydroquinone, pH 5, 60°C) [Zerva 2015]; 178 µmol/min/mg (substrate 2,2'-azino-bis(3-ethylbenzthiazole-6-sulfonic acid), pH 5, 60°C) [Zerva 2015]
Subunits in Thermothelomyces thermophilus: x * 50000, SDS-PAGE, x * 38500, calculated, x * 39000, SDS-PAGE of deglycosylated protein [Zerva 2015]
Thermal stability in Thermothelomyces thermophilus: 60 °C (stable up to) [Zerva 2015]
Cloning in Thermothelomyces thermophilus: expression in Pichia pastoris [Zerva 2015]
Application in Thermothelomyces thermophilus: synthesis (heterologous production in Pichia pastoris is greatlyenhanced by the addition of hemin with a titer of 0.41 U/ml peroxidase activity at the second day ofincubation) [Zerva 2015]
Names used in Thermothelomyces thermophilus: PerII [Zerva 2015]

Protein in Commiphora gileadensis: studied in [Almulaiky 2019]
Substrates and products in Commiphora gileadensis: guaiacol + H2O2 -> tetraguaiacol + H2O [Almulaiky 2019]
KM in Commiphora gileadensis: 4.81 mM for H2O2 (pH 7.0, temperature not specified in the publication, soluble enzyme) [Almulaiky 2019]; 5.71 mM for H2O2 (pH 7.0, temperature not specified in the publication, immobilized enzyme (entrapped onto a carboxymethyl cellulose/Fe3O4 magnetic hybrid material)) [Almulaiky 2019]; 46.5 mM for guaiacol (pH 7.0, temperature not specified in the publication, soluble enzyme) [Almulaiky 2019]; 64.5 mM for guaiacol (pH 7.0, temperature not specified in the publication, immobilized enzyme (entrapped onto a carboxymethyl cellulose/Fe3O4 magnetic hybrid material)) [Almulaiky 2019]
Subunits in Commiphora gileadensis: monomer (1 * 40000, SDS-PAGE) [Almulaiky 2019]
Molecular weight in Commiphora gileadensis: 40000 Da (gel filtration) [Almulaiky 2019]
pH optimum in Commiphora gileadensis: 7-7.5 [Almulaiky 2019]
Temperature optimum in Commiphora gileadensis: 55-65 °C (immobilized enzyme (entrapped onto a carboxymethyl cellulose/Fe3O4 magnetic hybrid material)) [Almulaiky 2019]; 65 °C (soluble enzyme) [Almulaiky 2019]
Temperature range in Commiphora gileadensis: 40-75 °C (40°C: about 65% of maximal activity, 75°C: about 75% of maximal activity, immobilized enzyme (entrapped onto a carboxymethyl cellulose/Fe3O4 magnetic hybrid material)) [Almulaiky 2019]; 55-70 °C (55°C: about 55% of maximal activity, 70°C: about 55% of maximal activity, soluble enzyme) [Almulaiky 2019]
Thermal stability in Commiphora gileadensis: 55 °C (30 min, soluble enzyme, no loss of activity) [Almulaiky 2019]; 60 °C (30 min, immobilized enzyme entrapped onto a carboxymethyl cellulose/Fe3O4 magnetic hybrid material, no loss of activity) [Almulaiky 2019]; 85 °C (30 min, the soluble enzyme retains approximately 13.6% of its activity, the immobilized enzyme entrapped onto a carboxymethyl cellulose/Fe3O4 magnetic hybrid material retains approximately 32% of its activity) [Almulaiky 2019]
Stability in Commiphora gileadensis: the immobilized enzyme entrapped onto a carboxymethyl cellulose/Fe3O4 magnetic hybrid material maintains its activity upon storage at 4 and 25°C for 8 weeks, and upon recycling for up to 15 uses [Almulaiky 2019]
Storage in Commiphora gileadensis: 4°C, immobilized enzyme entrapped onto a carboxymethyl cellulose/Fe3O4 magnetic hybrid material, stable for 8 weeks [Almulaiky 2019]
Purification in Commiphora gileadensis: ammonium sulfate, ion exchange chromatography (DEAE-Sepharose) and gel filtration (Sephcryl S-200) [Almulaiky 2019]
Application in Commiphora gileadensis: industry (the immobilized enzyme (entrapped onto a carboxymethyl cellulose/Fe3O4 magnetic hybrid material) maintains its activity upon storage at 4 and 25°C for 8 weeks, and upon recycling for up to 15 uses. It appears to be candidate for industrial applications) [Almulaiky 2019]

References:
[Singh 2002] Singh, N.; Gade, W.N.; Singh, J. Purification of turnip peroxidase and its kinetic properties (2002), Prep. Biochem. Biotechnol., 32, 39-49.
[Agostini 2002] Agostini, E.; Hernandez-Ruiz, J.; Arnao, M.B.; Milrad, S.R.; Tigier, H.A.; Acosta, M. A peroxidase isoenzyme secreted by turnip (Brassica napus) hairy-root cultures: inactivation by hydrogen peroxide and application in diagnostic kits (2002), Biotechnol. Appl. Biochem., 35, 1-7.
[Lindgren 2000] Lindgren, A.; Ruzgas, T.; Gorton, L.; Csoregi, E.; Bautista Ardila, G.; Sakharov, I.Y.; Gazaryan, I.G. Biosensors based on novel peroxidases with improved properties in direct and mediated electron transfer (2000), Biosens. Bioelectron., 15, 491-497.
[Koga 1999] Koga, S.; Ogawa, J.; Choi, Y.; Shimizu, S. Novel bacterial peroxidase without catalase activity from Flavobacterium meningosepticum: purification and characterization (1999), Biochim. Biophys. Acta, 1435, 117-126.
[Shinmen 1986] Shinmen, Y.; Asami, J.; Amachi, T.; Shimizu, S.; Yamada, H. Crystallization and characterization of an extracellular fungal peroxidase (1986), Agric. Biol. Chem., 50, 247-249.
[Kim 1980] Kim, S.S.; Wender, S.H.; Smith, E.C. Isolation and characterization of two isoperoxidases from tobacco tissue cultures (1980), Phytochemistry, 19, 165-168.
[Kokkinakis 1979] Kokkinakis, D.M.; Brooks, J.L. Tomato peroxidase. Purification, characterization, and catalytic properties (1979), Plant Physiol., 63, 93-99.
[Hushpulian 2003] Hushpulian, D.M.; Savitski, P.A.; Rojkova, A.M.; Chubar, T.A.; Fechina, V.A.; Sakharov, I.Y.; Lagrimini, L.M.; Tishkov, V.I.; Gazaryan, I.G. Expression and refolding of tobacco anionic peroxidase from E. coli inclusion bodies (2003), Biochemistry (Moscow), 68, 1189-1194.
[Duarte-Vazquez 2003] Duarte-Vazquez, M.A.; Garcia-Almendarez, B.E.; Rojo-Dominguez, A.; Whitaker, J.R.; Arroyave-Hernandez, C.; Regalado, C. Monosaccharide composition and properties of a deglycosylated turnip peroxidase isozyme (2003), Phytochemistry, 62, 5-11.
[Bozzo 2004] Bozzo, G.G.; Raghothama, K.G.; Plaxton, W.C. Structural and kinetic properties of a novel purple acid phosphatase from phosphate-starved tomato (Lycopersicon esculentum) cell cultures (2004), Biochem. J., 377, 419-428.
[Marzouki 2005] Marzouki, S.M.; Limam, F.; Smaali, M.I.; Ulber, R.; Marzouki, M.N. A new thermostable peroxidase from garlic Allium sativum: purification, biochemical properties, immobilization, and use in H2O2 detection in milk (2005), Appl. Biochem. Biotechnol., 127, 201-214.
[Rani 2006] Rani, D.N.; Abraham, T.E. Kinetics and thermal stability of two peroxidase isozymes from Eupatorium odoratum (2006), Appl. Biochem. Biotechnol., 128, 215-226.
[Battistuzzi 2006] Battistuzzi, G.; Bellei, M.; De Rienzo, F.; Sola, M. Redox properties of the Fe3+/Fe2+ couple in Arthromyces ramosus class II peroxidase and its cyanide adduct (2006), J. Biol. Inorg. Chem., 11, 586-592.
[Rompel 2007] Rompel, A.; Albers, M.; Naseri, J.I.; Gerdemann, C.; Bueldt-Karentzopoulos, K.; Jasper, B.; Krebs, B. Purification, cloning and characterization of a novel peroxidase isozyme from sweetpotatoes (Ipomoea batatas) (2007), Biochim. Biophys. Acta, 1774, 1422-1430.
[Serrano-Martinez 2007] Serrano-Martinez, A.; Fortea, M.I.; del Amor, F.M.; Nunez-Delicado, E. Kinetic characterisation and thermal inactivation study of partially purified red pepper (Capsicum annuum L.) peroxidase (2007), Food Chem., 107, 193-199.
[Cosio 2009] Cosio, C.; Dunand, C. Specific functions of individual class III peroxidase genes (2009), J. Exp. Bot., 60, 391-408.
[Jeoung 2007] Jeoung, J.H.; Pippig, D.A.; Martins, B.M.; Wagener, N.; Dobbek, H. HTHP: a novel class of hexameric, tyrosine-coordinated heme proteins (2007), J. Mol. Biol., 368, 1122-1131.
[Pakhomova 2009] Pakhomova, S.; Gao, B.; Boeglin, W.E.; Brash, A.R.; Newcomer, M.E. The structure and peroxidase activity of a 33kD catalase-related protein from Mycobacterium avium ssp. paratuberculosis (2009), Protein Sci., 18, 2559-2568.
[Zerva 2015] Zerva, A.; Christakopoulos, P.; Topakas, E. Characterization and application of a novel class II thermophilic peroxidase from Myceliophthora thermophila in biosynthesis of polycatechol (2015), Enzyme Microb. Technol., 75-76, 49-56 .
[Basha 2017] Basha, S.A.; Prasada Rao, U.J. Purification and characterization of peroxidase from sprouted green gram (Vigna radiata) roots and removal of phenol and p-chlorophenol by immobilized peroxidase (2017), J. Sci. Food Agric., 97, 3249-3260 .
[Almulaiky 2019] Almulaiky, Y.; Al-Harbi, S. A novel peroxidase from Arabian balsam (Commiphora gileadensis) stems Its purification, characterization and immobilization on a carboxymethylcellulose/Fe 3 O 4 magnetic hybrid material (2019), Int. J. Biol. Macromol., 133, 767-774 .